Type: synthetic organic, approved drug

Targets:
1. V1A receptor [Avpr1a] (antagonist; pKi 6.5; rat; PMID 9864265)
2. V1A receptor [AVPR1A] (antagonist; pKi 7.9; human; PMID 9864265)
3. V2 receptor [Avpr2] (antagonist; pKi 8.9; rat; PMID 9864265)
4. V2 receptor [AVPR2] (antagonist, selective; pKi 9.4; human; PMID 9864265)

Ligand: tolvaptan